Organism: Homo sapiens

Regulation collected from pathway and interaction resources:
SP1 (Transcription factor Sp1) induces transcription of [this gene product] [ExTRI, NTNU.Curated; PMID 24056275]
Binding partners, no direction known: [this gene product] [HINT, HPRD; PMID 25312384, 25446123, 28929138, 9405443]

Intercellular roles and location: intracellular

Target: MX2
Identifier: P20592
Protein name: Interferon-induced GTP-binding protein Mx2